Organism: Desulfovibrio desulfuricans (strain ATCC 27774 / DSM 6949 / MB)

Sub-pathway: carbamoyl phosphate from bicarbonate
Step 1 of 1: Carbamoyl phosphate synthase small chain, gene carA (Ddes_1097), UniProt B8IZS6, EC 6.3.5.5
  hydrogencarbonate + L-glutamine + 2 ATP + H2O = carbamoyl phosphate + L-glutamate + 2 ADP + phosphate + 2 H(+) [RHEA:18633]
  L-glutamine + H2O = L-glutamate + NH4(+) [RHEA:15889]
  Function: Small subunit of the glutamine-dependent carbamoyl phosphate synthetase (CPSase). CPSase catalyzes the formation of carbamoyl phosphate from the ammonia moiety of glutamine, carbonate, and phosphate donated by ATP, constituting the first step of 2 biosynthetic pathways, one leading to arginine and/or urea and the other to pyrimidine nucleotides. The small subunit (glutamine amidotransferase) binds and cleaves glutamine to supply the large subunit with the substrate ammonia.
  Evidence for the pathway: by sequence model

Sub-pathway: L-arginine from L-ornithine and carbamoyl phosphate
Step 3 of 3: Argininosuccinate lyase, gene argH (Ddes_1094), UniProt B8IZS3, EC 4.3.2.1
  2-(N(omega)-L-arginino)succinate = fumarate + L-arginine [RHEA:24020]
  Location: Cytoplasm
  Evidence for the pathway: by sequence model

Pathway: L-arginine biosynthesis (amino-acid biosynthesis) in Desulfovibrio desulfuricans (strain ATCC 27774 / DSM 6949 / MB).
